Regulator: EYA4 (EYA transcriptional coactivator and phosphatase 4)
Species: Homo sapiens
Database: CollecTRI2
Regulator class: candidate transcription cofactor
Content: signed links from curated resources and from text mining of abstracts (ExTRI2); counts in brackets are statements of an increase or a decrease

Activated targets (3):
- CXCL10 (C-X-C motif chemokine ligand 10): ExTRI2; PMID 19561593
- HDAC2 (histone deacetylase 2): ExTRI2; PMID 26499333
- IFNB1 (interferon beta 1): ExTRI2; PMID 19561593

Repressed targets (4):
- MYCBP (MYC binding protein): ExTRI2 (0 up, 3 down); PMID 31385398
- RAP1A (RAP1A, member of RAS oncogene family): ExTRI2 (0 up, 2 down); PMID 29764501
- SNAI2 (snail family transcriptional repressor 2): ExTRI2; PMID 29660222
- CDKN1B (cyclin dependent kinase inhibitor 1B): ExTRI2 (0 up, 4 down); PMID 26499333, 30231237

Targets with no sign in the literature, given a positive sign by the database's default rules (2):
- DCTN6 (dynactin subunit 6): ExTRI2; PMID 26499333
- GRHL2 (grainyhead like transcription factor 2): ExTRI2; PMID 25781927
